tardbpb (ZFIN:ZDB-GENE-030131-3777)
Organism: Danio rerio
Type: Gene Ontology causal activity model

Annotated activities:
- tardbpb acts causally upstream of or within neuromuscular junction development [genetic interaction: PMID 30461368]
- tardbpb acts causally upstream of or within locomotory behavior [mutant phenotype: PMID 19959528]
- tardbpb acts causally upstream of or within blood vessel morphogenesis [genetic interaction: PMID 23457265]
- tardbpb acts causally upstream of or within axon extension [genetic interaction: PMID 23457265]
- tardbpb acts causally upstream of or within skeletal muscle tissue development [genetic interaction: PMID 23457265]
- tardbpb acts causally upstream of or within axonogenesis [genetic interaction: PMID 23427147]